Pathway: 2-deoxy-D-ribose 1-phosphate degradation
Organism: Streptococcus agalactiae serotype III (strain NEM316)

Class: Carbohydrate degradation

Sub-pathway: D-glyceraldehyde 3-phosphate and acetaldehyde from 2-deoxy-alpha-D-ribose 1-phosphate
Step 1 of 2: Phosphopentomutase, gene deoB1 (gbs1255), UniProt Q8CMH7, EC 5.4.2.7
  2-deoxy-alpha-D-ribose 1-phosphate = 2-deoxy-D-ribose 5-phosphate [RHEA:27658]
  alpha-D-ribose 1-phosphate = D-ribose 5-phosphate [RHEA:18793]
  Cofactors: Mn(2+)
  Location: Cytoplasm
  Evidence for the pathway: by sequence model
Step 2 of 2: Deoxyribose-phosphate aldolase, gene deoC (gbs2024), UniProt Q8E2U1, EC 4.1.2.4
  2-deoxy-D-ribose 5-phosphate = D-glyceraldehyde 3-phosphate + acetaldehyde [RHEA:12821]
  Location: Cytoplasm
  Function: Catalyzes a reversible aldol reaction between acetaldehyde and D-glyceraldehyde 3-phosphate to generate 2-deoxy-D-ribose 5-phosphate.
  Evidence for the pathway: by sequence model
